Glyphosate (part 2 of 4)
Rattus norvegicus, Comparative Toxicogenomics Database, MeSH D000097797

- [azoxystrobin co-treated with 2-chloro-N-(4-chlorobiphenyl-2-yl)nicotinamide co-treated with Chlorpyrifos co-treated with Glyphosate co-treated with imidacloprid co-treated with Thiabendazole] results in decreased expression of CYP4A1 mRNA (PMID 33854195)
- [azoxystrobin co-treated with 2-chloro-N-(4-chlorobiphenyl-2-yl)nicotinamide co-treated with Chlorpyrifos co-treated with Glyphosate co-treated with imidacloprid co-treated with Thiabendazole] results in decreased expression of CYP4F1 mRNA (PMID 33854195)
- [azoxystrobin co-treated with 2-chloro-N-(4-chlorobiphenyl-2-yl)nicotinamide co-treated with Chlorpyrifos co-treated with Glyphosate co-treated with imidacloprid co-treated with Thiabendazole] results in increased expression of CYTIP mRNA (PMID 33854195)
- [azoxystrobin co-treated with 2-chloro-N-(4-chlorobiphenyl-2-yl)nicotinamide co-treated with Chlorpyrifos co-treated with Glyphosate co-treated with imidacloprid co-treated with Thiabendazole] results in increased expression of DBP mRNA (PMID 33854195)
- [azoxystrobin co-treated with 2-chloro-N-(4-chlorobiphenyl-2-yl)nicotinamide co-treated with Chlorpyrifos co-treated with Glyphosate co-treated with imidacloprid co-treated with Thiabendazole] results in increased expression of DCLRE1C mRNA (PMID 33854195)
- [azoxystrobin co-treated with 2-chloro-N-(4-chlorobiphenyl-2-yl)nicotinamide co-treated with Chlorpyrifos co-treated with Glyphosate co-treated with imidacloprid co-treated with Thiabendazole] results in increased expression of DDX20 mRNA (PMID 33854195)
- [azoxystrobin co-treated with 2-chloro-N-(4-chlorobiphenyl-2-yl)nicotinamide co-treated with Chlorpyrifos co-treated with Glyphosate co-treated with imidacloprid co-treated with Thiabendazole] results in increased expression of DDX5 mRNA (PMID 33854195)
- [azoxystrobin co-treated with 2-chloro-N-(4-chlorobiphenyl-2-yl)nicotinamide co-treated with Chlorpyrifos co-treated with Glyphosate co-treated with imidacloprid co-treated with Thiabendazole] results in increased expression of DFFB mRNA (PMID 33854195)
- [azoxystrobin co-treated with 2-chloro-N-(4-chlorobiphenyl-2-yl)nicotinamide co-treated with Chlorpyrifos co-treated with Glyphosate co-treated with imidacloprid co-treated with Thiabendazole] results in increased methylation of DLG2 gene (PMID 33854195)
- [azoxystrobin co-treated with 2-chloro-N-(4-chlorobiphenyl-2-yl)nicotinamide co-treated with Chlorpyrifos co-treated with Glyphosate co-treated with imidacloprid co-treated with Thiabendazole] results in increased expression of DLL1 mRNA (PMID 33854195)
- [azoxystrobin co-treated with 2-chloro-N-(4-chlorobiphenyl-2-yl)nicotinamide co-treated with Chlorpyrifos co-treated with Glyphosate co-treated with imidacloprid co-treated with Thiabendazole] results in increased methylation of DMRT3 gene (PMID 33854195)
- [azoxystrobin co-treated with 2-chloro-N-(4-chlorobiphenyl-2-yl)nicotinamide co-treated with Chlorpyrifos co-treated with Glyphosate co-treated with imidacloprid co-treated with Thiabendazole] results in decreased expression of DNAJB1 mRNA (PMID 33854195)
- [azoxystrobin co-treated with 2-chloro-N-(4-chlorobiphenyl-2-yl)nicotinamide co-treated with Chlorpyrifos co-treated with Glyphosate co-treated with imidacloprid co-treated with Thiabendazole] results in decreased expression of DNAJB9 mRNA (PMID 33854195)
- [azoxystrobin co-treated with 2-chloro-N-(4-chlorobiphenyl-2-yl)nicotinamide co-treated with Chlorpyrifos co-treated with Glyphosate co-treated with imidacloprid co-treated with Thiabendazole] results in decreased expression of DPP4 mRNA (PMID 33854195)
- Glyphosate inhibits the reaction [SCH 23390 binds to DRD1 protein] (PMID 25522657)
- [azoxystrobin co-treated with 2-chloro-N-(4-chlorobiphenyl-2-yl)nicotinamide co-treated with Chlorpyrifos co-treated with Glyphosate co-treated with imidacloprid co-treated with Thiabendazole] results in increased expression of DUSP1 mRNA (PMID 33854195)
- [azoxystrobin co-treated with 2-chloro-N-(4-chlorobiphenyl-2-yl)nicotinamide co-treated with Chlorpyrifos co-treated with Glyphosate co-treated with imidacloprid co-treated with Thiabendazole] results in increased methylation of DUSP5 gene (PMID 33854195)
- [azoxystrobin co-treated with 2-chloro-N-(4-chlorobiphenyl-2-yl)nicotinamide co-treated with Chlorpyrifos co-treated with Glyphosate co-treated with imidacloprid co-treated with Thiabendazole] results in increased expression of DUSP6 mRNA (PMID 33854195)
- [azoxystrobin co-treated with 2-chloro-N-(4-chlorobiphenyl-2-yl)nicotinamide co-treated with Chlorpyrifos co-treated with Glyphosate co-treated with imidacloprid co-treated with Thiabendazole] results in increased methylation of DZIP1L gene (PMID 33854195)
- [azoxystrobin co-treated with 2-chloro-N-(4-chlorobiphenyl-2-yl)nicotinamide co-treated with Chlorpyrifos co-treated with Glyphosate co-treated with imidacloprid co-treated with Thiabendazole] results in decreased expression of EMILIN1 mRNA (PMID 33854195)
- [azoxystrobin co-treated with 2-chloro-N-(4-chlorobiphenyl-2-yl)nicotinamide co-treated with Chlorpyrifos co-treated with Glyphosate co-treated with imidacloprid co-treated with Thiabendazole] results in decreased expression of ENPP3 mRNA (PMID 33854195)
- [azoxystrobin co-treated with 2-chloro-N-(4-chlorobiphenyl-2-yl)nicotinamide co-treated with Chlorpyrifos co-treated with Glyphosate co-treated with imidacloprid co-treated with Thiabendazole] results in decreased methylation of EPB41L3 gene (PMID 33854195)
- [azoxystrobin co-treated with 2-chloro-N-(4-chlorobiphenyl-2-yl)nicotinamide co-treated with Chlorpyrifos co-treated with Glyphosate co-treated with imidacloprid co-treated with Thiabendazole] results in increased expression of EPM2AIP1 mRNA (PMID 33854195)
- [azoxystrobin co-treated with 2-chloro-N-(4-chlorobiphenyl-2-yl)nicotinamide co-treated with Chlorpyrifos co-treated with Glyphosate co-treated with imidacloprid co-treated with Thiabendazole] results in increased expression of ERF mRNA (PMID 33854195)
- [azoxystrobin co-treated with 2-chloro-N-(4-chlorobiphenyl-2-yl)nicotinamide co-treated with Chlorpyrifos co-treated with Glyphosate co-treated with imidacloprid co-treated with Thiabendazole] results in decreased expression of ESD mRNA (PMID 33854195)
- Fulvestrant inhibits the reaction [Glyphosate results in increased expression of ESR1 protein] (PMID 34906888)
- [Glyphosate results in increased methylation of ESR1 promoter] which affects the splicing of ESR1 mRNA (PMID 30447247, 30447247)
- [azoxystrobin co-treated with 2-chloro-N-(4-chlorobiphenyl-2-yl)nicotinamide co-treated with Chlorpyrifos co-treated with Glyphosate co-treated with imidacloprid co-treated with Thiabendazole] results in increased expression of FAM135A mRNA (PMID 33854195)
- [azoxystrobin co-treated with 2-chloro-N-(4-chlorobiphenyl-2-yl)nicotinamide co-treated with Chlorpyrifos co-treated with Glyphosate co-treated with imidacloprid co-treated with Thiabendazole] results in increased methylation of FAM177A1 gene (PMID 33854195)
- [azoxystrobin co-treated with 2-chloro-N-(4-chlorobiphenyl-2-yl)nicotinamide co-treated with Chlorpyrifos co-treated with Glyphosate co-treated with imidacloprid co-treated with Thiabendazole] results in increased expression of FAM204A mRNA (PMID 33854195)
- [azoxystrobin co-treated with 2-chloro-N-(4-chlorobiphenyl-2-yl)nicotinamide co-treated with Chlorpyrifos co-treated with Glyphosate co-treated with imidacloprid co-treated with Thiabendazole] results in increased methylation of FAM53A gene (PMID 33854195)
- [azoxystrobin co-treated with 2-chloro-N-(4-chlorobiphenyl-2-yl)nicotinamide co-treated with Chlorpyrifos co-treated with Glyphosate co-treated with imidacloprid co-treated with Thiabendazole] results in decreased expression of FICD mRNA (PMID 33854195)
- [azoxystrobin co-treated with 2-chloro-N-(4-chlorobiphenyl-2-yl)nicotinamide co-treated with Chlorpyrifos co-treated with Glyphosate co-treated with imidacloprid co-treated with Thiabendazole] results in decreased expression of FKBP4 mRNA (PMID 33854195)
- [azoxystrobin co-treated with 2-chloro-N-(4-chlorobiphenyl-2-yl)nicotinamide co-treated with Chlorpyrifos co-treated with Glyphosate co-treated with imidacloprid co-treated with Thiabendazole] results in decreased methylation of FKBP5 gene (PMID 33854195)
- [azoxystrobin co-treated with 2-chloro-N-(4-chlorobiphenyl-2-yl)nicotinamide co-treated with Chlorpyrifos co-treated with Glyphosate co-treated with imidacloprid co-treated with Thiabendazole] results in increased expression of FMN1 mRNA (PMID 33854195)
- [azoxystrobin co-treated with 2-chloro-N-(4-chlorobiphenyl-2-yl)nicotinamide co-treated with Chlorpyrifos co-treated with Glyphosate co-treated with imidacloprid co-treated with Thiabendazole] results in increased expression of FRMD4B mRNA (PMID 33854195)
- [azoxystrobin co-treated with 2-chloro-N-(4-chlorobiphenyl-2-yl)nicotinamide co-treated with Chlorpyrifos co-treated with Glyphosate co-treated with imidacloprid co-treated with Thiabendazole] results in increased expression of FZD6 mRNA (PMID 33854195)
- [azoxystrobin co-treated with 2-chloro-N-(4-chlorobiphenyl-2-yl)nicotinamide co-treated with Chlorpyrifos co-treated with Glyphosate co-treated with imidacloprid co-treated with Thiabendazole] results in increased expression of GADD45G mRNA (PMID 33854195)
- [azoxystrobin co-treated with 2-chloro-N-(4-chlorobiphenyl-2-yl)nicotinamide co-treated with Chlorpyrifos co-treated with Glyphosate co-treated with imidacloprid co-treated with Thiabendazole] results in decreased expression of GATD3A mRNA (PMID 33854195)
- [azoxystrobin co-treated with 2-chloro-N-(4-chlorobiphenyl-2-yl)nicotinamide co-treated with Chlorpyrifos co-treated with Glyphosate co-treated with imidacloprid co-treated with Thiabendazole] results in increased expression of GDF15 mRNA (PMID 33854195)
- [azoxystrobin co-treated with 2-chloro-N-(4-chlorobiphenyl-2-yl)nicotinamide co-treated with Chlorpyrifos co-treated with Glyphosate co-treated with imidacloprid co-treated with Thiabendazole] results in increased expression of GIN1 mRNA (PMID 33854195)
- [azoxystrobin co-treated with 2-chloro-N-(4-chlorobiphenyl-2-yl)nicotinamide co-treated with Chlorpyrifos co-treated with Glyphosate co-treated with imidacloprid co-treated with Thiabendazole] results in increased expression of GIT2 mRNA (PMID 33854195)
- Acetylcysteine inhibits the reaction [Glyphosate results in decreased expression of GJA1 protein] (PMID 34906888)
- NOX1 protein affects the reaction [Glyphosate results in decreased expression of GJA1 protein] (PMID 34906888)
- [azoxystrobin co-treated with 2-chloro-N-(4-chlorobiphenyl-2-yl)nicotinamide co-treated with Chlorpyrifos co-treated with Glyphosate co-treated with imidacloprid co-treated with Thiabendazole] results in decreased expression of GLB1 mRNA (PMID 33854195)
- [azoxystrobin co-treated with 2-chloro-N-(4-chlorobiphenyl-2-yl)nicotinamide co-treated with Chlorpyrifos co-treated with Glyphosate co-treated with imidacloprid co-treated with Thiabendazole] results in increased expression of GNPDA2 mRNA (PMID 33854195)
- [azoxystrobin co-treated with 2-chloro-N-(4-chlorobiphenyl-2-yl)nicotinamide co-treated with Chlorpyrifos co-treated with Glyphosate co-treated with imidacloprid co-treated with Thiabendazole] results in increased expression of GPRASP3 mRNA (PMID 33854195)
- Acetylcysteine inhibits the reaction [Glyphosate results in increased activity of GPT protein] (PMID 33797725)
- Zinc inhibits the reaction [Glyphosate results in increased expression of GPT protein] (PMID 25067936)
- NOX1 protein affects the reaction [Glyphosate results in decreased expression of GPX1 protein] (PMID 34906888)
- [azoxystrobin co-treated with 2-chloro-N-(4-chlorobiphenyl-2-yl)nicotinamide co-treated with Chlorpyrifos co-treated with Glyphosate co-treated with imidacloprid co-treated with Thiabendazole] results in increased expression of GRAMD1A mRNA (PMID 33854195)
- [azoxystrobin co-treated with 2-chloro-N-(4-chlorobiphenyl-2-yl)nicotinamide co-treated with Chlorpyrifos co-treated with Glyphosate co-treated with imidacloprid co-treated with Thiabendazole] results in decreased methylation of GRIA1 gene (PMID 33854195)
- [azoxystrobin co-treated with 2-chloro-N-(4-chlorobiphenyl-2-yl)nicotinamide co-treated with Chlorpyrifos co-treated with Glyphosate co-treated with imidacloprid co-treated with Thiabendazole] results in decreased expression of GRINA mRNA (PMID 33854195)
- [azoxystrobin co-treated with 2-chloro-N-(4-chlorobiphenyl-2-yl)nicotinamide co-treated with Chlorpyrifos co-treated with Glyphosate co-treated with imidacloprid co-treated with Thiabendazole] results in decreased methylation of GSDMA gene (PMID 33854195)
- [azoxystrobin co-treated with 2-chloro-N-(4-chlorobiphenyl-2-yl)nicotinamide co-treated with Chlorpyrifos co-treated with Glyphosate co-treated with imidacloprid co-treated with Thiabendazole] results in decreased expression of GSTK1 mRNA (PMID 33854195)
- [azoxystrobin co-treated with 2-chloro-N-(4-chlorobiphenyl-2-yl)nicotinamide co-treated with Chlorpyrifos co-treated with Glyphosate co-treated with imidacloprid co-treated with Thiabendazole] results in decreased methylation of HAPSTR2 gene (PMID 33854195)
- [azoxystrobin co-treated with 2-chloro-N-(4-chlorobiphenyl-2-yl)nicotinamide co-treated with Chlorpyrifos co-treated with Glyphosate co-treated with imidacloprid co-treated with Thiabendazole] results in decreased expression of HARS1 mRNA (PMID 33854195)
- [azoxystrobin co-treated with 2-chloro-N-(4-chlorobiphenyl-2-yl)nicotinamide co-treated with Chlorpyrifos co-treated with Glyphosate co-treated with imidacloprid co-treated with Thiabendazole] results in decreased expression of HEBP1 mRNA (PMID 33854195)
- [azoxystrobin co-treated with 2-chloro-N-(4-chlorobiphenyl-2-yl)nicotinamide co-treated with Chlorpyrifos co-treated with Glyphosate co-treated with imidacloprid co-treated with Thiabendazole] results in increased expression of HES1 mRNA (PMID 33854195)
- [Endosulfan co-treated with Glyphosate] results in increased expression of HOXA10 protein (PMID 31550491)
- [azoxystrobin co-treated with 2-chloro-N-(4-chlorobiphenyl-2-yl)nicotinamide co-treated with Chlorpyrifos co-treated with Glyphosate co-treated with imidacloprid co-treated with Thiabendazole] results in decreased expression of HS3ST3B1 mRNA (PMID 33854195)
- [azoxystrobin co-treated with 2-chloro-N-(4-chlorobiphenyl-2-yl)nicotinamide co-treated with Chlorpyrifos co-treated with Glyphosate co-treated with imidacloprid co-treated with Thiabendazole] results in decreased expression of HSD11B2 mRNA (PMID 33854195)
- [azoxystrobin co-treated with 2-chloro-N-(4-chlorobiphenyl-2-yl)nicotinamide co-treated with Chlorpyrifos co-treated with Glyphosate co-treated with imidacloprid co-treated with Thiabendazole] results in decreased expression of HSD17B10 mRNA (PMID 33854195)
- [azoxystrobin co-treated with 2-chloro-N-(4-chlorobiphenyl-2-yl)nicotinamide co-treated with Chlorpyrifos co-treated with Glyphosate co-treated with imidacloprid co-treated with Thiabendazole] results in increased expression of HSD17B2 mRNA (PMID 33854195)
- [azoxystrobin co-treated with 2-chloro-N-(4-chlorobiphenyl-2-yl)nicotinamide co-treated with Chlorpyrifos co-treated with Glyphosate co-treated with imidacloprid co-treated with Thiabendazole] results in decreased expression of HSPA1B mRNA (PMID 33854195)
- [azoxystrobin co-treated with 2-chloro-N-(4-chlorobiphenyl-2-yl)nicotinamide co-treated with Chlorpyrifos co-treated with Glyphosate co-treated with imidacloprid co-treated with Thiabendazole] results in decreased expression of HSPBP1 mRNA (PMID 33854195)
- [azoxystrobin co-treated with 2-chloro-N-(4-chlorobiphenyl-2-yl)nicotinamide co-treated with Chlorpyrifos co-treated with Glyphosate co-treated with imidacloprid co-treated with Thiabendazole] results in increased expression of IER3 mRNA (PMID 33854195)
- [azoxystrobin co-treated with 2-chloro-N-(4-chlorobiphenyl-2-yl)nicotinamide co-treated with Chlorpyrifos co-treated with Glyphosate co-treated with imidacloprid co-treated with Thiabendazole] results in increased methylation of IFNA12L gene (PMID 33854195)
- [azoxystrobin co-treated with 2-chloro-N-(4-chlorobiphenyl-2-yl)nicotinamide co-treated with Chlorpyrifos co-treated with Glyphosate co-treated with imidacloprid co-treated with Thiabendazole] results in decreased expression of IGFBP1 mRNA (PMID 33854195)
- [azoxystrobin co-treated with 2-chloro-N-(4-chlorobiphenyl-2-yl)nicotinamide co-treated with Chlorpyrifos co-treated with Glyphosate co-treated with imidacloprid co-treated with Thiabendazole] results in increased methylation of IGKV2-112L2 gene (PMID 33854195)
- [azoxystrobin co-treated with 2-chloro-N-(4-chlorobiphenyl-2-yl)nicotinamide co-treated with Chlorpyrifos co-treated with Glyphosate co-treated with imidacloprid co-treated with Thiabendazole] results in increased expression of INPP5F mRNA (PMID 33854195)
- [azoxystrobin co-treated with 2-chloro-N-(4-chlorobiphenyl-2-yl)nicotinamide co-treated with Chlorpyrifos co-treated with Glyphosate co-treated with imidacloprid co-treated with Thiabendazole] results in increased expression of IQCB1 mRNA (PMID 33854195)
- [azoxystrobin co-treated with 2-chloro-N-(4-chlorobiphenyl-2-yl)nicotinamide co-treated with Chlorpyrifos co-treated with Glyphosate co-treated with imidacloprid co-treated with Thiabendazole] results in decreased expression of IRF2BP2 mRNA (PMID 33854195)
- [azoxystrobin co-treated with 2-chloro-N-(4-chlorobiphenyl-2-yl)nicotinamide co-treated with Chlorpyrifos co-treated with Glyphosate co-treated with imidacloprid co-treated with Thiabendazole] results in decreased expression of ITPRIP mRNA (PMID 33854195)
- [azoxystrobin co-treated with 2-chloro-N-(4-chlorobiphenyl-2-yl)nicotinamide co-treated with Chlorpyrifos co-treated with Glyphosate co-treated with imidacloprid co-treated with Thiabendazole] results in increased expression of JUNB mRNA (PMID 33854195)
- [azoxystrobin co-treated with 2-chloro-N-(4-chlorobiphenyl-2-yl)nicotinamide co-treated with Chlorpyrifos co-treated with Glyphosate co-treated with imidacloprid co-treated with Thiabendazole] results in increased methylation of KATNIP gene (PMID 33854195)
- [azoxystrobin co-treated with 2-chloro-N-(4-chlorobiphenyl-2-yl)nicotinamide co-treated with Chlorpyrifos co-treated with Glyphosate co-treated with imidacloprid co-treated with Thiabendazole] results in increased expression of KHDC4 mRNA (PMID 33854195)
- [azoxystrobin co-treated with 2-chloro-N-(4-chlorobiphenyl-2-yl)nicotinamide co-treated with Chlorpyrifos co-treated with Glyphosate co-treated with imidacloprid co-treated with Thiabendazole] results in increased expression of KLF10 mRNA (PMID 33854195)
- [azoxystrobin co-treated with 2-chloro-N-(4-chlorobiphenyl-2-yl)nicotinamide co-treated with Chlorpyrifos co-treated with Glyphosate co-treated with imidacloprid co-treated with Thiabendazole] results in decreased expression of KLF2 mRNA (PMID 33854195)
- [azoxystrobin co-treated with 2-chloro-N-(4-chlorobiphenyl-2-yl)nicotinamide co-treated with Chlorpyrifos co-treated with Glyphosate co-treated with imidacloprid co-treated with Thiabendazole] results in increased methylation of KLHL10 gene (PMID 33854195)
- [azoxystrobin co-treated with 2-chloro-N-(4-chlorobiphenyl-2-yl)nicotinamide co-treated with Chlorpyrifos co-treated with Glyphosate co-treated with imidacloprid co-treated with Thiabendazole] results in decreased expression of LGALSL mRNA (PMID 33854195)
- [azoxystrobin co-treated with 2-chloro-N-(4-chlorobiphenyl-2-yl)nicotinamide co-treated with Chlorpyrifos co-treated with Glyphosate co-treated with imidacloprid co-treated with Thiabendazole] results in decreased methylation of LHX2 gene (PMID 33854195)
- [azoxystrobin co-treated with 2-chloro-N-(4-chlorobiphenyl-2-yl)nicotinamide co-treated with Chlorpyrifos co-treated with Glyphosate co-treated with imidacloprid co-treated with Thiabendazole] results in increased expression of LILRB3 mRNA (PMID 33854195)
- [azoxystrobin co-treated with 2-chloro-N-(4-chlorobiphenyl-2-yl)nicotinamide co-treated with Chlorpyrifos co-treated with Glyphosate co-treated with imidacloprid co-treated with Thiabendazole] results in decreased expression of LITAF mRNA (PMID 33854195)
- [azoxystrobin co-treated with 2-chloro-N-(4-chlorobiphenyl-2-yl)nicotinamide co-treated with Chlorpyrifos co-treated with Glyphosate co-treated with imidacloprid co-treated with Thiabendazole] results in decreased expression of LNX2 mRNA (PMID 33854195)
- [azoxystrobin co-treated with 2-chloro-N-(4-chlorobiphenyl-2-yl)nicotinamide co-treated with Chlorpyrifos co-treated with Glyphosate co-treated with imidacloprid co-treated with Thiabendazole] results in increased methylation of LOXL3 gene (PMID 33854195)
- [azoxystrobin co-treated with 2-chloro-N-(4-chlorobiphenyl-2-yl)nicotinamide co-treated with Chlorpyrifos co-treated with Glyphosate co-treated with imidacloprid co-treated with Thiabendazole] results in increased methylation of LPCAT1 gene (PMID 33854195)
- [azoxystrobin co-treated with 2-chloro-N-(4-chlorobiphenyl-2-yl)nicotinamide co-treated with Chlorpyrifos co-treated with Glyphosate co-treated with imidacloprid co-treated with Thiabendazole] results in increased methylation of LPGAT1 gene (PMID 33854195)
- [azoxystrobin co-treated with 2-chloro-N-(4-chlorobiphenyl-2-yl)nicotinamide co-treated with Chlorpyrifos co-treated with Glyphosate co-treated with imidacloprid co-treated with Thiabendazole] results in increased expression of LPIN3 mRNA (PMID 33854195)
- [azoxystrobin co-treated with 2-chloro-N-(4-chlorobiphenyl-2-yl)nicotinamide co-treated with Chlorpyrifos co-treated with Glyphosate co-treated with imidacloprid co-treated with Thiabendazole] results in decreased expression of LTA4H mRNA (PMID 33854195)
- [azoxystrobin co-treated with 2-chloro-N-(4-chlorobiphenyl-2-yl)nicotinamide co-treated with Chlorpyrifos co-treated with Glyphosate co-treated with imidacloprid co-treated with Thiabendazole] results in increased methylation of LURAP1L gene (PMID 33854195)
- [azoxystrobin co-treated with 2-chloro-N-(4-chlorobiphenyl-2-yl)nicotinamide co-treated with Chlorpyrifos co-treated with Glyphosate co-treated with imidacloprid co-treated with Thiabendazole] results in decreased expression of MAPKAPK2 mRNA (PMID 33854195)
- [azoxystrobin co-treated with 2-chloro-N-(4-chlorobiphenyl-2-yl)nicotinamide co-treated with Chlorpyrifos co-treated with Glyphosate co-treated with imidacloprid co-treated with Thiabendazole] results in increased expression of MARF1 mRNA (PMID 33854195)
- [azoxystrobin co-treated with 2-chloro-N-(4-chlorobiphenyl-2-yl)nicotinamide co-treated with Chlorpyrifos co-treated with Glyphosate co-treated with imidacloprid co-treated with Thiabendazole] results in increased expression of MED12L mRNA (PMID 33854195)
- [azoxystrobin co-treated with 2-chloro-N-(4-chlorobiphenyl-2-yl)nicotinamide co-treated with Chlorpyrifos co-treated with Glyphosate co-treated with imidacloprid co-treated with Thiabendazole] results in increased expression of METTL14 mRNA (PMID 33854195)
- [azoxystrobin co-treated with 2-chloro-N-(4-chlorobiphenyl-2-yl)nicotinamide co-treated with Chlorpyrifos co-treated with Glyphosate co-treated with imidacloprid co-treated with Thiabendazole] results in increased methylation of MFAP5 gene (PMID 33854195)
- [azoxystrobin co-treated with 2-chloro-N-(4-chlorobiphenyl-2-yl)nicotinamide co-treated with Chlorpyrifos co-treated with Glyphosate co-treated with imidacloprid co-treated with Thiabendazole] results in decreased expression of MIF mRNA (PMID 33854195)
- [azoxystrobin co-treated with 2-chloro-N-(4-chlorobiphenyl-2-yl)nicotinamide co-treated with Chlorpyrifos co-treated with Glyphosate co-treated with imidacloprid co-treated with Thiabendazole] results in decreased expression of MIR122 mRNA (PMID 34626815)
- [azoxystrobin co-treated with 2-chloro-N-(4-chlorobiphenyl-2-yl)nicotinamide co-treated with Chlorpyrifos co-treated with Glyphosate co-treated with imidacloprid co-treated with Thiabendazole] results in decreased expression of MIR130A mRNA (PMID 34626815)
- [azoxystrobin co-treated with 2-chloro-N-(4-chlorobiphenyl-2-yl)nicotinamide co-treated with Chlorpyrifos co-treated with Glyphosate co-treated with imidacloprid co-treated with Thiabendazole] results in increased expression of MIR146A mRNA (PMID 34626815)
- [azoxystrobin co-treated with 2-chloro-N-(4-chlorobiphenyl-2-yl)nicotinamide co-treated with Chlorpyrifos co-treated with Glyphosate co-treated with imidacloprid co-treated with Thiabendazole] results in decreased expression of MIR193 mRNA (PMID 34626815)
- [azoxystrobin co-treated with 2-chloro-N-(4-chlorobiphenyl-2-yl)nicotinamide co-treated with Chlorpyrifos co-treated with Glyphosate co-treated with imidacloprid co-treated with Thiabendazole] results in decreased expression of MIR22 mRNA (PMID 34626815)
- [azoxystrobin co-treated with 2-chloro-N-(4-chlorobiphenyl-2-yl)nicotinamide co-treated with Chlorpyrifos co-treated with Glyphosate co-treated with imidacloprid co-treated with Thiabendazole] results in decreased expression of MIR32 mRNA (PMID 34626815)
- [azoxystrobin co-treated with 2-chloro-N-(4-chlorobiphenyl-2-yl)nicotinamide co-treated with Chlorpyrifos co-treated with Glyphosate co-treated with imidacloprid co-treated with Thiabendazole] results in decreased expression of MIR33 mRNA (PMID 34626815)
- [azoxystrobin co-treated with 2-chloro-N-(4-chlorobiphenyl-2-yl)nicotinamide co-treated with Chlorpyrifos co-treated with Glyphosate co-treated with imidacloprid co-treated with Thiabendazole] results in increased expression of MIR486 mRNA (PMID 34626815)
- [azoxystrobin co-treated with 2-chloro-N-(4-chlorobiphenyl-2-yl)nicotinamide co-treated with Chlorpyrifos co-treated with Glyphosate co-treated with imidacloprid co-treated with Thiabendazole] results in decreased expression of MLYCD mRNA (PMID 33854195)
- [azoxystrobin co-treated with 2-chloro-N-(4-chlorobiphenyl-2-yl)nicotinamide co-treated with Chlorpyrifos co-treated with Glyphosate co-treated with imidacloprid co-treated with Thiabendazole] results in decreased expression of MOCS2 mRNA (PMID 33854195)
- [azoxystrobin co-treated with 2-chloro-N-(4-chlorobiphenyl-2-yl)nicotinamide co-treated with Chlorpyrifos co-treated with Glyphosate co-treated with imidacloprid co-treated with Thiabendazole] results in increased expression of MORC3 mRNA (PMID 33854195)
- [azoxystrobin co-treated with 2-chloro-N-(4-chlorobiphenyl-2-yl)nicotinamide co-treated with Chlorpyrifos co-treated with Glyphosate co-treated with imidacloprid co-treated with Thiabendazole] results in increased expression of MRGBP mRNA (PMID 33854195)
- [azoxystrobin co-treated with 2-chloro-N-(4-chlorobiphenyl-2-yl)nicotinamide co-treated with Chlorpyrifos co-treated with Glyphosate co-treated with imidacloprid co-treated with Thiabendazole] results in increased expression of MRNIP mRNA (PMID 33854195)
- [azoxystrobin co-treated with 2-chloro-N-(4-chlorobiphenyl-2-yl)nicotinamide co-treated with Chlorpyrifos co-treated with Glyphosate co-treated with imidacloprid co-treated with Thiabendazole] results in decreased expression of MRPL44 mRNA (PMID 33854195)
- [azoxystrobin co-treated with 2-chloro-N-(4-chlorobiphenyl-2-yl)nicotinamide co-treated with Chlorpyrifos co-treated with Glyphosate co-treated with imidacloprid co-treated with Thiabendazole] results in decreased expression of MRPS18B mRNA (PMID 33854195)
- Quercetin inhibits the reaction [Glyphosate results in increased expression of MT1 mRNA] (PMID 30821249)
- Quercetin inhibits the reaction [Glyphosate results in increased expression of MT2A mRNA] (PMID 30821249)
- [azoxystrobin co-treated with 2-chloro-N-(4-chlorobiphenyl-2-yl)nicotinamide co-treated with Chlorpyrifos co-treated with Glyphosate co-treated with imidacloprid co-treated with Thiabendazole] results in decreased expression of MTARC1 mRNA (PMID 33854195)
- Acetylcysteine inhibits the reaction [Glyphosate results in increased expression of MYC mRNA] (PMID 33797725)
- [azoxystrobin co-treated with 2-chloro-N-(4-chlorobiphenyl-2-yl)nicotinamide co-treated with Chlorpyrifos co-treated with Glyphosate co-treated with imidacloprid co-treated with Thiabendazole] results in decreased expression of MYO10 mRNA (PMID 33854195)
- [azoxystrobin co-treated with 2-chloro-N-(4-chlorobiphenyl-2-yl)nicotinamide co-treated with Chlorpyrifos co-treated with Glyphosate co-treated with imidacloprid co-treated with Thiabendazole] results in increased expression of N4BP2L2 mRNA (PMID 33854195)
- [azoxystrobin co-treated with 2-chloro-N-(4-chlorobiphenyl-2-yl)nicotinamide co-treated with Chlorpyrifos co-treated with Glyphosate co-treated with imidacloprid co-treated with Thiabendazole] results in increased expression of NAE1 mRNA (PMID 33854195)
- [azoxystrobin co-treated with 2-chloro-N-(4-chlorobiphenyl-2-yl)nicotinamide co-treated with Chlorpyrifos co-treated with Glyphosate co-treated with imidacloprid co-treated with Thiabendazole] results in increased methylation of NDUFB11 gene (PMID 33854195)
